D-Mannose 6-phosphate
KEGG compound C00275

Properties:
* Formula: C6H13O9P
* Exact mass: 260.0297
* Mol weight: 260.14

Reactions:
* D-Mannose 6-phosphate <=> D-Fructose 6-phosphate (R00772, EC 5.3.1.8)
* ATP + D-Mannose <=> ADP + D-Mannose 6-phosphate (R01326, EC 2.7.1.1, 2.7.1.7)
* ITP + D-Mannose <=> IDP + D-Mannose 6-phosphate (R01327, EC 2.7.1.1)
* dATP + D-Mannose <=> dADP + D-Mannose 6-phosphate (R01330, EC 2.7.1.1)
* D-Mannitol 1-phosphate + NADP+ <=> D-Mannose 6-phosphate + NADPH + H+ (R01817, EC 1.1.1.224)
* D-Mannose 6-phosphate <=> D-Mannose 1-phosphate (R01818, EC 5.4.2.8)
* D-Mannose 6-phosphate <=> beta-D-Fructose 6-phosphate (R01819, EC 5.3.1.8)
* Protein N(pi)-phospho-L-histidine + D-Mannose <=> Protein histidine + D-Mannose 6-phosphate (R02630, EC 2.7.1.191)
* Acyl phosphate + D-Mannose <=> Carboxylate + D-Mannose 6-phosphate (R08405, EC 2.7.1.61)
* 2-O-(6-Phospho-alpha-mannosyl)-D-glycerate + H2O <=> D-Mannose 6-phosphate + D-Glycerate (R09645, EC 3.2.1.-)
* Phosphoenolpyruvate + D-Mannose 6-phosphate + H2O <=> 3-Deoxy-D-glycero-D-galacto-non-2-ulopyranosonate 9-phosphate + Orthophosphate (R11439, EC 2.5.1.132)
* D-Mannose 6-phosphate <=> 2-Deoxy-4-epi-scyllo-inosose + Orthophosphate (R13490, EC 4.2.3.230)

Pathways:
* Fructose and mannose metabolism (map00051)
* Amino sugar and nucleotide sugar metabolism (map00520)
* O-Antigen nucleotide sugar biosynthesis (map00541)
* Metabolic pathways (map01100)
* Biosynthesis of secondary metabolites (map01110)
* Biosynthesis of cofactors (map01240)
* Biosynthesis of nucleotide sugars (map01250)
* Phosphotransferase system (PTS) (map02060)

Modules:
* Ascorbate biosynthesis, plants, fructose-6P => ascorbate (M00114)
* CMP-KDN biosynthesis, Man-6P => CMP-KDN (M00954)
* GDP-Man biosynthesis, Fru-6P => GDP-Man (M01000)
* GDP-D-Rha4N biosynthesis, Fru-6P => GDP-D-Rha4N (M01006)
* GDP-Man biosynthesis, Man => GDP-Man (M01015)

Networks:
* Lysosome biogenesis (nt06550)

Cross-references:
* PubChem: 3572
* ChEBI: 17369 48066
* PDB-CCD: M6D[PDBj] M6P[PDBj]
* J-GLOBAL: J817.412A
